Pathway figure: Development of a CRISPR/Cas9n-based tool for metabolic engineering of Pseudomonas putida for ferulic acid-to-polyhydroxyalkanoate bioconversion
Paper: Development of a CRISPR/Cas9n-based tool for metabolic engineering of Pseudomonas putida for ferulic acid-to-polyhydroxyalkanoate bioconversion. Yueyue Zhou, et al. Commun Biol. 2020;3:98. PMC7058019, Fig. 2
Possible Homo sapiens genes, matched automatically to the figure's text: FADD, TES, ACY1, C1S

Caption: a Metabolic pathways for ferulic acid-to-mcl-PHA bioconversion, including ferulic acid catabolism pathway, fatty acid biosynthesis pathway, β-oxidation pathway and PHA biosynthesis pathway. b Cell growth, NADH/NAD+ ratio, residual concentrations of ferulic acid in medium and mcl-PHA production by P. putida KT2440 and KTc9n. The two strains were grown on M9 mineral medium (65 mg L−1 NH4Cl) with 20 mM ferulic acid as the sole carbon substrate (n = 3 biologically independent experiments).
